Organism: Staphylococcus haemolyticus (strain JCSC1435)

Member: Lipoprotein signal peptidase, gene lspA (SH1718), UniProt Q4L5P8, EC 3.4.23.36
  Release of signal peptides from bacterial membrane prolipoproteins. Hydrolyzes -Xaa-Yaa-Zaa-|-(S,diacylglyceryl)Cys-, in which Xaa is hydrophobic (preferably Leu), and Yaa (Ala or Ser) and Zaa (Gly or Ala) have small, neutral side chains.
  Location: Cell membrane; Multi-pass membrane protein
  Function: This protein specifically catalyzes the removal of signal peptides from prolipoproteins.
  Evidence for the pathway: by sequence model

Pathway: lipoprotein biosynthesis (signal peptide cleavage) (protein modification) in Staphylococcus haemolyticus (strain JCSC1435).
